ERJ5 (SGD:S000001937)
Organism: Saccharomyces cerevisiae S288C
Type: Gene Ontology causal activity model

Annotated activities:
- ERJ5 acts in protein folding [mutant phenotype: PMID 17157937]
- ERJ5 has protein-folding chaperone binding [direct assay: PMID 17157937]
Other statements:
- ERJ5 (located in endoplasmic reticulum) [direct assay: PMID 17157937]
- ERJ5 (located in endoplasmic reticulum) [high throughput direct assay: PMID 14562095]
- ERJ5 (located in endoplasmic reticulum) [high throughput direct assay: PMID 26928762]